Automatic matches of the figure's words to Homo sapiens gene names (unchecked): CLEC1B, SYK, HSPG2, PLCE1, PLCZ1, PLCB1, PLCB2, PLCB3, PLCB4, PLCD1, PLCD3, PLCD4, PLCG1, PLCG2, PRRT2, PRKCA, PRKCB, PRKCD, PRKCE, PRKCG, PRKCH, PRKCI, PRKCQ, PRKCZ, PRKD3, TAM, STIM1, COL6A1, COL6A2, COL6A3, COL6A5, COL6A6, COL7A1, COL8A1, COL8A2, COL9A1, COL9A2, COL9A3, COL10A1, COL11A1, COL11A2, COL12A1, COL13A1, COL14A1, COL15A1, COL16A1, COL17A1, COL18A1, COL19A1, COL20A1, COL21A1, COL22A1, COL23A1, COL24A1, COL25A1, COL26A1, COL27A1, COL28A1, COL1A1, COL1A2, COL4A1, COL4A2, COL4A3, COL4A4, COL4A5, COL4A6, COL5A1, COL5A2, COL5A3, FGA, FGB, FGG, GP6

Caption: ITAM receptor downstream signalling pathway. CLEC-2 and GPVI share common downstream pathways, with activation leading to platelet aggregation and degranulation, through PLC, PKC and calcium signalling. C-type lectin-like receptor 2, CLEC2; Glycoprotein VI, GPVI; Immunoreceptor tyrosine-based activation motif, ITAM; Phosphate, P; Src family kinase, SFK; Phospholipase C, PLC; Protein kinase C, PKC.
Paper: The role of platelet mediated thromboinflammation in acute liver injury. Sean M. Morris, et al. Front Immunol. 2022;13:1037645. PMC9647048, F2
Pathway figure: Platelet mediated thromboinflammation in acute liver injury
